Fentanyl
Macaca mulatta, Comparative Toxicogenomics Database, MeSH D005283

Effects on cell and tissue processes:
- 3-(2-hydroxy-4-(1,1-dimethylheptyl)phenyl)-4-(3-hydroxypropyl)cyclohexanol inhibits the reaction [[Fentanyl results in increased associative learning] which results in increased susceptibility to Nalbuphine] (PMID 27184925)
- Dronabinol inhibits the reaction [[Fentanyl results in increased associative learning] which results in increased susceptibility to Nalbuphine] (PMID 27184925)
- Fentanyl results in increased associative learning (PMID 27184925)
- [Fentanyl results in increased associative learning] which results in increased susceptibility to Fentanyl (PMID 27184925)
- [Fentanyl results in increased associative learning] which results in increased susceptibility to Nalbuphine (PMID 27184925)
- Naltrexone inhibits the reaction [[Fentanyl results in increased associative learning] which results in increased susceptibility to Fentanyl] (PMID 27184925)
- Naltrexone inhibits the reaction [[Fentanyl results in increased associative learning] which results in increased susceptibility to Nalbuphine] (PMID 27184925)
- Fentanyl results in increased negative regulation of respiratory gaseous exchange, in Lung (PMID 29807027)
- [Naltrexone results in increased negative regulation of response to drug] which results in decreased susceptibility to Fentanyl (PMID 27184925)
- 3-(2-hydroxy-4-(1,1-dimethylheptyl)phenyl)-4-(3-hydroxypropyl)cyclohexanol promotes the reaction [Fentanyl results in decreased response to pain] (PMID 29807027)
- Dronabinol promotes the reaction [Fentanyl results in decreased response to pain] (PMID 29807027)
- Fentanyl results in decreased response to pain (PMID 29807027)
